Pathway figure: MTOR Signaling Network (A) Overview of the mTOR signaling pathway (B–D) mTORC1 signaling in mRNA translation, metabolism, and protein turnover (E) mTORC2 signaling function
Paper: mTOR signaling in hair follicle and hair diseases: recent progress. Wei Tu, et al. Front Med (Lausanne). 2023;10(NA):1209439. PMC10506410, F1
Possible Homo sapiens genes, matched automatically to the figure's text: EGFR, PDK1, PTEN, GRB2, NF1, TSC1, TBC1D7, GSK3B, TSC2, RHEB, SLC38A9, ATF4, HIF1A, PDCD4, EIF4E, EIF4B, MTHFD2, CAD, UVRAG, ULK1, TFEB, FOXO1

Caption: The mTOR Signaling Network (A) Overview of the mTOR signaling pathway (B–D) mTORC1 signaling in mRNA translation, metabolism, and protein turnover (E) mTORC2 signaling function.
